Otopetrin-1 (gene OTOP1, UniProt Q7RTM1, HMDBP07858, locus 4p16.3)

Organism: Homo sapiens
Location: Secreted; Membrane; extracellular space; Multi-pass membrane protein
General function: Involved in biomineral formation
Specific function: Required for normal formation of otoconia in the inner ear. Inhibits P2Y purinoceptors. Modulates calcium homeostasis and influx of calcium in response to extracellular ATP
Domains: DUF270 (PF03189)

Associated metabolites
Calcium

References
PMID 15489334, PMID 12651873